# Dimethylbenzimidazole <=> Riboflavin
KEGG reaction R01734

## Equation
Dimethylbenzimidazole <=> Riboflavin

## Compounds
- Riboflavin (C00255, C17H20N4O6)
- Dimethylbenzimidazole (C03114, C9H10N2)

## Substrate-product pairs
- Riboflavin / Dimethylbenzimidazole (RC00593)

## Comment
- unclear reaction
- incomplete reaction
